Automatic matches of the figure's words to Homo sapiens gene names (unchecked): TPH1, COMT, ASMT, AANAT, DDC

Caption: Proposed biosynthetic pathways for melatonin and serotonin in plants and animals. AADC: aromatic L-amino acid decarboxylase; ASMT: acetylserotonin methyltransferase; COMT: caffeic acid-O-methyltransferase; HIOMT: hydroxyindole-O-methyltransferase; T-5-H: Tryptamine-5-hydroxylase; TDC: tryptophan decarboxylase; TPH: tryptophan hydroxylase; SNAT: serotonin N-acetyltransferase. Green arrows indicate an established biosynthetic pathway in plants, red arrows an established biosynthetic pathway in animals, black a step shared by both the animal and plant established pathways and blue arrows indicate a newly proposed alternate step in the biosynthetic pathway.
Paper: A new balancing act: The many roles of melatonin and serotonin in plant growth and development. Lauren A E Erland, et al. Plant Signal Behav. 2015 Nov;10(11):e1096469. PMC4883872, F1
Pathway figure: Proposed biosynthetic pathways for melatonin and serotonin in plants and animals
